(L-glutamyl)adenylate (cpd32198) in ModelSEED biochemistry

formula C15H20N6O10P, charge -1, mass 475.331; SMILES Nc1ncnc2c1ncn2[C@@H]1O[C@H](COP(=O)([O-])OC(=O)[C@@H]([NH3+])CCC(=O)[O-])[C@@H](O)[C@H]1O; InChIKey KQRQKNUGLKGTSJ-LTOLZBHSSA-M

Synonyms: L-glutamyl-5'-AMP; L-glutamyl-AMP; L-glutamyl-adenylate

MetaCyc CPD-20105; ChEBI 144941

Formed in:
- ATP + L-Glutamate + H+ => PPi + (L-glutamyl)adenylate (rxn48280)
Consumed in:
- ACP + (L-glutamyl)adenylate <=> AMP + H+ + L-glutamyl-glutamyl-carrier-proteins (rxn43203)
- ACP + (L-glutamyl)adenylate <=> AMP + H+ (rxn44673)
- (L-glutamyl)adenylate + holo-[peptidyl-carrier protein] <=> AMP + H+ + L-glutamyl-[peptidyl-carrier protein] (rxn55258)